EC 2.1.1.13: methionine synthase

Reaction catalysed:
- (6S)-5-methyl-5,6,7,8-tetrahydrofolate + L-homocysteine = (6S)-5,6,7,8-tetrahydrofolate + L-methionine
Other names: 5-methyltetrahydrofolate--homocysteine S-methyltransferase; 5-methyltetrahydrofolate--homocysteine transmethylase; B12 N(5)-methyltetrahydrofolate homocysteine methyltransferase; cobalamin-dependent methionine synthase; methionine synthase (cobalamin-dependent); methionine synthetase; methyltetrahydrofolate--homocysteine vitamin B12 methyltransferase; N(5)-methyltetrahydrofolate--homocysteine cobalamin methyltransferase; N(5)-methyltetrahydrofolate methyltransferase; N(5)-methyltetrahydrofolic--homocysteine vitamin B12 transmethylase; N-methyltetrahydrofolate:L-homocysteine methyltransferase; tetrahydrofolate methyltransferase; tetrahydropteroylglutamate methyltransferase; tetrahydropteroylglutamic methyltransferase; vitamin B12 methyltransferase
Comments:
- The enzyme becomes inactivated occasionally during its cycle by oxidation of Co(I) to Co(II).
- Reactivation by reductive methylation is catalyzed by the enzyme itself, with S-adenosyl-L-methionine as the methyl donor and a reducing system.
- For the mammalian enzyme, the reducing system involves NADPH and EC 1.16.1.8.
- In bacteria, the reducing agent is flavodoxin, and no further catalyst is needed (the flavodoxin is kept in the reduced state by NADPH and EC 1.18.1.2).
- Acts on the monoglutamate as well as the triglutamate folate, in contrast with EC 2.1.1.14, which acts only on the triglutamate.
Class: Transferases (EC 2.-.-.-) > Transferring one-carbon groups (EC 2.1.-.-) > Methyltransferases (EC 2.1.1.-)
Rhea reactions: (6S)-5-methyl-5,6,7,8-tetrahydrofolate + L-homocysteine = (6S)-5,6,7,8-tetrahydrofolate + L-methionine (RHEA:11172)
Cofactors recorded on its proteins: methylcob(III)alamin (20), Zn(2+) (20)
Pathways recorded on its proteins:
- Amino-acid biosynthesis; L-methionine biosynthesis via de novo pathway; L-methionine from L-homocysteine (MetH route) (20)

Swiss-Prot proteins (20 in 20 organisms):
- Aliivibrio fischeri (Vibrio fischeri): metH (Q9AJQ8)
- Aliivibrio fischeri (strain ATCC 700601 / ES114) (Vibrio fischeri): metH (Q5E814)
- Bos taurus (Bovine): MTR (Q4JIJ3)
- Caenorhabditis briggsae: metr-1 (A8XY95)
- Caenorhabditis elegans: metr-1 (Q09582)
- Dictyostelium discoideum (Social amoeba): mtr (Q54P92)
- Escherichia coli (strain K12): metH (P13009)
- Homo sapiens (Human): MTR (Q99707)
- Mus musculus (Mouse): Mtr (A6H5Y3)
- Mycobacterium leprae (strain TN): metH (Q49775)
- Mycobacterium tuberculosis (strain ATCC 25618 / H37Rv): metH (O33259)
- Pseudomonas aeruginosa (strain ATCC 15692 / DSM 22644 / CIP 104116 / JCM 14847 / LMG 12228 / 1C / PRS 101 / PAO1): metH (Q9I2Q2)
- Pseudomonas putida (Arthrobacter siderocapsulatus): metH (O33465)
- Rattus norvegicus (Rat): Mtr (Q9Z2Q4)
- Salmonella typhimurium (strain LT2 / SGSC1412 / ATCC 700720): metH (P37586)
- Synechocystis sp. (strain ATCC 27184 / PCC 6803 / Kazusa): metH (Q55786)
- Vibrio cholerae serotype O1 (strain ATCC 39315 / El Tor Inaba N16961): metH (Q9KUW9)
- Vibrio parahaemolyticus serotype O3:K6 (strain RIMD 2210633): metH (Q87L95)
- Vibrio vulnificus (strain CMCP6): metH (Q8DCJ7)
- Vibrio vulnificus (strain YJ016): metH (Q7MHB1)
